Regulator: GNA12
Type: protein
Organism: Homo sapiens
Identifier: Q03113
Protein name: Guanine nucleotide-binding protein subunit alpha-12

Targets:
- GNA12 up-regulates the activity of MET (indirect). PMID 25965999
- GNA12 up-regulates the activity of AKAP13 by binding. PMID 11546812
- GNA12 up-regulates the activity of ARHGEF11 by binding. PMID 11799111
- GNA12 up-regulates the activity of ARHGEF12 by binding. PMID 12024019
- GNA12 up-regulates the activity of BTK by binding. PMID 9796816
- GNA12 up-regulates the activity of PPP5C by binding. PMID 12176367
- GNA12 up-regulates RHOA by binding. PMID 23450633
- GNA12 represses the expression of hsa-miR-122-5p (microRNA) by post transcriptional regulation (indirect). PMID 25965999
- GNA12 increases the expression of RFFL by transcriptional regulation (indirect). PMID 22609986